Xeruborbactam
KEGG drug group DG03323

[Class]
- Antibacterial
- DG01479  beta-Lactamase inhibitor

[Members]
- D12959  Xeruborbactam (USAN/INN)
- D12960  Xeruborbactam sodium (USAN)
